Inhibition, Mitochondrial Electron Transport Chain Complexes leads to Decrease, Mitochondrial membrane potential
Key event relationship 2636, AOP-Wiki
Upstream event: Inhibition, Mitochondrial Electron Transport Chain Complexes
Downstream event: Decrease, Mitochondrial membrane potential

Part of:
- Kidney failure induced by inhibition of mitochondrial electron transfer chain through apoptosis, inflammation and oxidative stress pathways (AOP 447)